# compound 2 [PMID: 22560567]
Type: synthetic organic

Targets:
Casein kinase 2 (inhibitor, inhibition; pIC50 7.6-7.7; human; PMID 22560567, 21295469)
CDC like kinase 1 [CLK1] (inhibitor, inhibition; pIC50 6.7; human; PMID 21295469)
cell division cycle 7 [CDC7] (inhibitor, inhibition; pIC50 8.9; human; PMID 22560567)
glycogen synthase kinase 3 beta [GSK3B] (inhibitor, inhibition; pIC50 7.8; human; PMID 21295469)
Pim-1 proto-oncogene, serine/threonine kinase [PIM1] (inhibitor, inhibition; pIC50 6.5; human; PMID 22560567)